Rapeseed Oil
Salmo salar, Comparative Toxicogenomics Database, MeSH D000074262

Rapeseed Oil affects the expression of mRNA:
- ACSL3, APOA1, APOC2, CAT, CEL, CPT2, CTPS1, ENO1, FADS1, JUN, KAT2B, LPL, NDUFAB1, NFKB1, NR0B2, PFKFB4, PPARG, PRKACB, PRKCD, RBP2, SCD, TOMM34, TOMM70A, VLDLR, ZP2.3 (PMID 16177195)
